FBLN1: pathway-derived functional interactions
Reactome functional interaction network. Organism: Homo sapiens.

- FBLN1 is acted on by [expression control] ESR1, TFAP2A.
- FBLN1 is functionally linked, without direction, to [same complex, shared input] MFAP2, MFAP3, MFAP4, MFAP5, VTN.